MNXR170238: reaction in the MetaNetX namespace

Reaction: 2-(prostaglandin E2)-sn-glycero-3-phosphocholine (MNXM745324) = 2-(prostaglandin H2)-sn-glycero-3-phosphocholine (MNXM745414)
Mass and charge balanced.
Compounds:
- 2-(prostaglandin E2)-sn-glycero-3-phosphocholine (MNXM745324; chebi:137585), C28H50NO10P, charge 0, SMILES CCCCC[C@H](O)/C=C/[C@H]1[C@H](O)CC(=O)[C@@H]1C/C=C\CCCC(=O)O[C@H](CO)COP(=O)([O-])OCC[N+](C)(C)C
- 2-(prostaglandin H2)-sn-glycero-3-phosphocholine (MNXM745414; chebi:138101), C28H50NO10P, charge 0, SMILES CCCCC[C@H](O)/C=C/[C@@H]1[C@@H](C/C=C\CCCC(=O)O[C@H](CO)COP(=O)([O-])OCC[N+](C)(C)C)[C@@H]2C[C@H]1OO2

The same reaction in each source database:
- Rhea 54224: 2-(prostaglandin H2)-sn-glycero-3-phosphocholine = 2-(prostaglandin E2)-sn-glycero-3-phosphocholine
